A biochemical reaction

[Equation]
Pimeloyl-CoA + NAD+ <=> 6-Carboxyhex-2-enoyl-CoA + NADH + H+

[Compounds]
  NAD+ (C00003, C21H28N7O14P2)
  NADH (C00004, C21H29N7O14P2)
  H+ (C00080, H)
  Pimeloyl-CoA (C01063, C28H46N7O19P3S)
  6-Carboxyhex-2-enoyl-CoA (C06723, C28H44N7O19P3S)

[Substrate-product pairs]
  NAD+ / NADH (RC00001)
  Pimeloyl-CoA / 6-Carboxyhex-2-enoyl-CoA (RC00052)

[Pathways]
  Benzoate degradation (map00362)
  Metabolic pathways (map01100)
  Microbial metabolism in diverse environments (map01120)

The reaction described above: pimeloyl-CoA:NAD+ oxidoreductase
KEGG reaction R05311

[Enzymes]
  pimeloyl-CoA dehydrogenase (EC 1.3.1.62)

[Orthologs]
  pimeloyl-CoA dehydrogenase large subunit (pimC, K04118)
  pimeloyl-CoA dehydrogenase small subunit (pimD, K28556)

[Cross-references]
  RHEA: 19668
